EC 1.14.11.38: verruculogen synthase

Reaction catalysed:
- fumitremorgin B + 2-oxoglutarate + AH2 + 2 O2 = verruculogen + succinate + A + CO2 + H2O
Comments:
- Found in the fungus Aspergillus fumigatus.
- Both atoms of a dioxygen molecule are incorporated into verruculogen.
- Involved in the biosynthetic pathways of several indole alkaloids such as fumitremorgin A.
Class: Oxidoreductases (EC 1.-.-.-) > Acting on paired donors, with incorporation or reduction of molecular oxygen. The oxygen incorporated need not be derived from O2 (EC 1.14.-.-) > With 2-oxoglutarate as one donor, and incorporation of one atom each of oxygen into both donors (EC 1.14.11.-)
Rhea reactions: fumitremorgin B + 2-oxoglutarate + AH2 + 2 O2 = verruculogen + succinate + A + CO2 + H2O (RHEA:35975)
Cofactors recorded on its proteins: Fe cation (3)
Pathways recorded on its proteins:
- Mycotoxin biosynthesis (3)

Swiss-Prot proteins (3 in 3 organisms):
- Aspergillus fischeri (strain ATCC 1020 / DSM 3700 / CBS 544.65 / FGSC A1164 / JCM 1740 / NRRL 181 / WB 181) (Neosartorya fischeri): ftmF (A1DA64)
- Aspergillus fumigatus (Neosartorya fumigata): ftmF (B9WZX5)
- Aspergillus fumigatus (strain ATCC MYA-4609 / CBS 101355 / FGSC A1100 / Af293) (Neosartorya fumigata): ftmF (Q4WAW9)
